2-amino-2-deoxy-D-mannitol (cpd33559) in ModelSEED biochemistry

formula C6H16NO5, charge 1, mass 182.196; SMILES [NH3+][C@H](CO)[C@@H](O)[C@H](O)[C@H](O)CO; InChIKey FQORWEQXRQVPBZ-KVTDHHQDSA-O

MetaCyc CPD-16886

Formed in:
- H2O + 2-amino-2-deoxy-mannitol-6-phosphate => Phosphate + 2-amino-2-deoxy-D-mannitol (rxn43317)
Consumed in:
- NAD + 2-amino-2-deoxy-D-mannitol <=> NADH + 2 H+ + (2R,3R,4S,5S)1,3,4,5-tetrahydroxy-6-oxohexan-2-aminium (rxn47819)